Organism: Rattus norvegicus
Source: PhosphoSitePlus regulatory sites

Modified sites with a known effect (6):
- Y869 phosphorylation: NSQNFATyKEGYNVY | function: receptor internalization, induced | note: long-term depression of AMPA receptor-mediated excitatory postsynaptic currents | PMID 14976558
- K870 ubiquitylation: SQNFATYkEGYNVYG | function: protein degradation; intracellular localization | PMID 25660027
- Y873 phosphorylation: FATYKEGyNVYGIES | function: receptor internalization, induced | note: long-term depression of AMPA receptor-mediated excitatory postsynaptic currents | PMID 14976558
- Y876 phosphorylation: YKEGYNVyGIESVKI | function: receptor internalization, induced; molecular association, regulation; receptor internalization, altered | process: neural plasticity | protein binding: IQSEC1 (induced); GRIP1 (induced) | PMID 14976558; 15240807; 20547133; 32948689; 33798429
- S880 phosphorylation: YNVYGIEsVKI____ | function: molecular association, regulation; ubiquitination; intracellular localization; receptor internalization, altered; receptor recycling, altered; activity, inhibited | protein binding: GRIP1 (disrupted) | PMID 10856222; 11007883; 14534256; 17145504; 18077702; 19279258; 32052226; 32948689
- K882 ubiquitylation: VYGIESVkI______ | function: protein degradation; intracellular localization | PMID 25660027

Protein: Gria2 (glutamate ionotropic receptor AMPA type subunit 2)
Protein type: Channel, calcium; Channel, ligand-gated; Membrane protein, integral; Membrane protein, multi-pass
UniProt: P19491
